One subsystem of sintGEM, a genome-scale metabolic model of Sungouiella intermedia: 3 reactions and 3 genes.

reaction | equation | compartment | EC | gene rule | PMID
enolase | 2-phospho-D-glyceric acid <=> H2O + phosphoenolpyruvate | cytoplasm | 4.2.1.11 | YPL281C or Seq_1398 or YPL281C | 7520111
phosphofructokinase | ATP + D-fructose 6-phosphate => ADP + D-fructose 1,6-bisphosphate + H+ | cytoplasm | 2.7.1.11 | YGR240C or YGR240C | 3007939
phosphofructokinase (s7p) | ATP + sedoheptulose 7-phosphate => ADP + H+ + sedoheptulose 1,7-bisphosphate | cytoplasm | 2.7.1.11 | YGR240C or YGR240C | -

Subsystem: RNA degradation